Pathway figure: Suggested mechanism of AhR activation and autophagy on the pathogenesis of psoriasis
Paper: Role of Aryl Hydrocarbon Receptor Activation and Autophagy in Psoriasis-Related Inflammation. Hye Ran Kim, et al. Int J Mol Sci. 2020 Mar;21(6):2195. PMC7139675, F10

Caption: Suggested mechanism of AhR activation and autophagy on the pathogenesis of psoriasis. 1. AhR activation by TCDD suppress autophagy, contributing to skin inflammation via the p65NF-κB/p38MAPK signaling pathway. 2. Chloroquine, via inhibition of autophagy, leads to skin inflammation by AhR induction via the p65NF-κB/p38MAPK signaling pathway.
